One subsystem of Canto-Encalada2022-FBA of simultaneous degradation of ammonia and pollutants (BioModels BIOMD0000001061), a genome-scale metabolic model of Nitrosomonas europaea: 2 reactions and 2 genes.
The model assigns no subsystems; reactions are grouped by the KEGG pathway of their KEGG reaction, so a group may be only a fragment of its pathway.

1. Ribulose 5-phosphate 3-epimerase, EC 5.1.3.1
   D-Ribulose 5-phosphate <-> D-Xylulose 5-phosphate  (cytosol)
   Genes: ALW85_RS11215

2. UDPglucose 6-dehydrogenase, EC 1.1.1.22
   H2O + 2 NAD+ + UDPglucose -> 3 H+ + 2 NADH + UDP-D-glucuronate  (cytosol)
   Genes: ALW85_RS07015

Genes: ALW85_RS11215, ALW85_RS07015

Subsystem: Pentose and glucuronate interconversions